MNXR134226: reaction in the MetaNetX namespace

Reaction: malonyl-CoA + NADP(+) + H2O = 3-oxopropanoyl-CoA + O2 + NADPH
Mass and charge balanced.
Compounds:
- malonyl-CoA (MNXM1106093; chebi:57384), C24H33N7O19P3S, charge -5, SMILES CC(C)(COP(=O)([O-])OP(=O)([O-])OC[C@H]1O[C@@H](N2C=NC3=C2N=CN=C3N)[C@H](O)[C@@H]1OP(=O)([O-])[O-])[C@@H](O)C(=O)NCCC(=O)NCCSC(=O)CC(=O)[O-]
- NADP(+) (MNXM5; chebi:58349), C21H25N7O17P3, charge -3, SMILES NC(=O)C1=CC=C[N+]([C@@H]2O[C@H](COP(=O)([O-])OP(=O)([O-])OC[C@H]3O[C@@H](N4C=NC5=C4N=CN=C5N)[C@H](OP(=O)([O-])[O-])[C@@H]3O)[C@@H](O)[C@H]2O)=C1
- H2O (WATER; mnx:WATER), H2O, charge 0, SMILES [H]O[H]
- 3-oxopropanoyl-CoA (MNXM1364254; chebi:84996), C24H34N7O18P3S, charge -4, SMILES CC(C)(COP(=O)([O-])OP(=O)([O-])OC[C@H]1O[C@@H](N2C=NC3=C2N=CN=C3N)[C@H](O)[C@@H]1OP(=O)([O-])[O-])[C@@H](O)C(=O)NCCC(=O)NCCSC(=O)CC=O
- O2 (MNXM735438; chebi:15379), O2, charge 0, SMILES O=O
- NADPH (MNXM738702; chebi:57783), C21H26N7O17P3, charge -4, SMILES NC(=O)C1=CN([C@@H]2O[C@H](COP(=O)([O-])OP(=O)([O-])OC[C@H]3O[C@@H](N4C=NC5=C4N=CN=C5N)[C@H](OP(=O)([O-])[O-])[C@@H]3O)[C@@H](O)[C@H]2O)C=CC1

The same reaction in each source database:
- ModelSEED rxn00535: NADPH + O2 + 3-Oxopropionyl-CoA = H2O + NADP + Malonyl-CoA
